Compound: 5alpha-Cyprinol
KEGG compound C16890
Also called: (3alpha,5alpha,7alpha,12alpha)-Cholestane-3,7,12,26,27-pentol

## Properties
  Formula: C27H48O5
  Exact mass: 452.3502
  Mol weight: 452.667

## Classification
  Lipids > ST  Sterol lipids > ST04 Bile acids and derivatives > ST0403 C27 bile acids, alcohols, and derivatives

## Cross-references
  CAS: 2952-70-7
  PubChem: 96023393
  ChEBI: 50422
  LIPIDMAPS: LMST04030019
  NIKKAJI: J14.439H
